A compound

Properties:
Formula: C9H10N2O
Exact mass: 162.0793
Mol weight: 162.19

Reactions:
5-Methoxybenzimidazole <=> this compound (R12855)
this compound <=> Dimethylbenzimidazole (R12856)

Pathways:
Porphyrin metabolism (map00860)
Metabolic pathways (map01100)

The compound described above: 5-Methoxy-6-methylbenzimidazole
KEGG compound C22451
Also called: 5-Methoxy-6-methyl-1H-benzimidazole

Cross-references:
PubChem: 497619810
